Pathway figure: Endoplasmic Reticulum (ER) Proteostasis Network
Paper: ER Proteostasis Control of Neuronal Physiology and Synaptic Function. Gabriela Martínez, et al. Trends Neurosci. ;41(9):610-624. PMC7268632, F2
Possible Homo sapiens genes, matched automatically to the figure's text: ATF6, XBP1, TRAF2, RTCB, EIF2A, ATF4

Caption: The Unfolded protein response (UPR): misfolded protein accumulation in the ER activates the UPR sensors inositol-requiring enzyme 1α (IRE1), PKR-like ER kinase (PERK), and activating transcription factor 6 (ATF6). Upon ER stress, ATF6 is transported to the Golgi apparatus, where it is cleaved by site 1 protease (S1P) and S2P, releasing the cytosolic ATF6 fragment (ATF6f) which operates as a transcription factor. ATF6f induces genes required for ER-associated protein degradation (ERAD) and regulates X-box binding protein 1 (XBP1) mRNA levels. ER stress also activates PERK, which phosphorylates (P) eukaryotic translation initiation factor 2α (eIF2α), which in turn inhibits global protein translation, with the exception of some mRNAs including ATF4. ATF4 induces the expression of ER chaperones, genes related to autophagy, redox control, and amino acid metabolism. ATF4 also controls genes related to apoptosis, including C/EBP-homologous protein (CHOP). Active IRE1 generates the splicing of mRNA encoding XBP1 in a reaction that is completed by the RTCB ligase, leading to the expression of an active transcription factor. Spliced XBP1 (XBP1s) upregulates ER chaperones, genes involved in the ERAD pathway, and lipid synthesis. In addition, IRE1 is associated with tumor necrosis factor (TNF) receptor-associated factor 2 (TRAF2) and induces activation of c-Jun N-terminal kinase (JNK), apoptosis signal-regulating kinase (ASK1), and nuclear factor κB (NF-κB), thereby modulating autophagy and apoptosis. IRE1 endoRNase activity also induces a process known as regulated IRE1-dependent mRNA decay (RIDD) that affects different pathways, including those involved in lipid biosynthesis and apoptosis.
